Protein complexes predicted from mass spectrometry experiments, hu.MAP 3.0, confidence level 1 of 6 (1 is the highest)
Organism: Homo sapiens

Complex 05360.1: TCEANC2, WDR70
Complex 05361.1: O43316, PITRM1, TEKT3
Complex 05362.1: GOT1, GOT1L1
Complex 05363.1: GLMN, ZSWIM6
Complex 05364.1: SLC18B1, SLC20A1
Complex 05365.1: POR, FCHSD1, RHCG, RNF115
Complex 05366.1: KPNA5, SPOP, WDHD1, NUP50
Complex 05367.1: EFNA5, GPC2, TMPRSS13
Complex 05368.1: SLC38A3, CACNG6, RNF121, TMEM184C
Complex 05369.1: CACNG1, AACS, TMEM222
Complex 05370.1: FAM91A1, DDHD1, WDR11, C17orf75
Complex 05371.1: PHIP, BRWD1
Complex 05372.1: NRDC, RAB15
Complex 05373.1: CHD6, SMG7
Complex 05374.1: ATP6AP2, AQP5, TCIRG1, ATP6V0A2
Complex 05375.1: DDOST, MAGT1
Complex 05376.1: NACC2, NACC1
Complex 05377.1: ACRV1, CCN2, NTF4, TRIM68
Complex 05378.1: CLK2, SRSF12, YTHDC1, SRRT
Complex 05379.1: PRCC, CWC15, PRPF19
Complex 05380.1: SATB1, TRIM47, SATB2
Complex 05381.1: OR52N5, ABHD8
Complex 05382.1: MTREX, EXOSC10, EXOSC9, EXOSC2, C1D, EXOSC7, EXOSC6, ZCCHC8, DIS3L, EXOSC8, MPHOSPH6, EXOSC4, EXOSC5, EXOSC3, DIS3, EXOSC1, HBS1L, RBM7
Complex 05383.1: PCDH17, SGCE, CA12, CDC50B, CDHR1, JAM3, PODXL2
Complex 05384.1: TBC1D8B, LRRC25
Complex 05385.1: PRPF39, TRNAU1AP
Complex 05386.1: FAM219A, FBXO10
Complex 05387.1: BTN3A3, BTN3A1, BTN3A2, TAOK3
Complex 05388.1: IFI35, NMI
Complex 05389.1: NCKAP5, NCKAP5L
Complex 05390.1: SP6, MON1A, DNAAF3, RMC1
Complex 05391.1: SPINK7, ZER1, TNS4
Complex 05392.1: DEFB135, ATRNL1, TAFA2
Complex 05393.1: ZNF318, KMT2B
Complex 05394.1: NIPAL1, NIPA2, SLC67A2, TMEM143, CCDC126, TMEM248
Complex 05395.1: URM1, POLM
Complex 05396.1: MIDEAS, PWWP2A, TRERF1, DNTTIP1
Complex 05397.1: ART1, OR52N5, ABHD8
Complex 05398.1: DDX5, FOCAD, MTDH, NOB1
Complex 05399.1: CALHM4, LYG2, CRYBG1
